Benzydamine (INN)
KEGG drug D07516

Properties
  Formula: C19H23N3O
  Exact mass: 309.1841
  Mol weight: 309.40

Efficacy
  Analgesic, Anti-inflammatory, Antipyretic, COX inhibitor

Targets
  PTGS1 (COX1)
  PTGS2 (COX2)
  ALOX5

Pathways of the targets
  Arachidonic acid metabolism (hsa00590)

Class
  Anti-inflammatory
  DG01504  Nonsteroidal anti-inflammatory drug (NSAID)

Classification
  Anatomical Therapeutic Chemical (ATC) classification > A ALIMENTARY TRACT AND METABOLISM > A01 STOMATOLOGICAL PREPARATIONS > A01A STOMATOLOGICAL PREPARATIONS > A01AD Other agents for local oral treatment > A01AD02 Benzydamine
  Anatomical Therapeutic Chemical (ATC) classification > G GENITO URINARY SYSTEM AND SEX HORMONES > G02 OTHER GYNECOLOGICALS > G02C OTHER GYNECOLOGICALS > G02CC Antiinflammatory products for vaginal administration > G02CC03 Benzydamine
  Anatomical Therapeutic Chemical (ATC) classification > M MUSCULO-SKELETAL SYSTEM > M01 ANTIINFLAMMATORY AND ANTIRHEUMATIC PRODUCTS > M01A ANTIINFLAMMATORY AND ANTIRHEUMATIC PRODUCTS, NON-STEROIDS > M01AX Other antiinflammatory and antirheumatic agents, non-steroids > M01AX07 Benzydamine
  Anatomical Therapeutic Chemical (ATC) classification > M MUSCULO-SKELETAL SYSTEM > M02 TOPICAL PRODUCTS FOR JOINT AND MUSCULAR PAIN > M02A TOPICAL PRODUCTS FOR JOINT AND MUSCULAR PAIN > M02AA Antiinflammatory preparations, non-steroids for topical use > M02AA05 Benzydamine
  Anatomical Therapeutic Chemical (ATC) classification > R RESPIRATORY SYSTEM > R02 THROAT PREPARATIONS > R02A THROAT PREPARATIONS > R02AX Other throat preparations > R02AX03 Benzydamine
  Drug groups > Anti-inflammatory > DG01504  Nonsteroidal anti-inflammatory drug (NSAID) > DG00014  Benzydamine
  Target-based classification of drugs > Enzymes > Oxidoreductases (EC1) > Dioxygenases > ALOX5
  Target-based classification of drugs > Enzymes > Oxidoreductases (EC1) > Prostaglandin synthase > PTGS1 (COX1)
  Target-based classification of drugs > Enzymes > Oxidoreductases (EC1) > Prostaglandin synthase > PTGS2 (COX2)

Comment
  Benzimidazole derivative
  Nonsteroidal anti-inflammatory drug (NSAID)
  ATC code: A01AD02 G02CC03 M01AX07 M02AA05 R02AX03
  Chemical structure group: DG00014

Cross-references
  CAS: 642-72-8
  PubChem: 51091839
  LigandBox: D07516
  NIKKAJI: J7.060B
